SynGO synapse annotation of Cacnb2
GO-CAM causal activity model. Organism: Mus musculus.
Rationale: Electroretinogram recordings show that mice lacking the beta2 subunit of calcium channels have severe deficits in light responses associated with synaptic transmission from photoreceptor to bipolar cells for both cones and rods.. Experimental description: Methods: Mice carrying a disrupted version of one of the four β subunits of VDCCs were studied.

Annotated activities:
1. voltage-gated calcium channel activity involved in regulation of presynaptic cytosolic calcium levels, enabled by Cacnb2 [PMID 11980879]
   occurs in: retina [PMID 11980879]

2. voltage-gated calcium channel activity involved in regulation of presynaptic cytosolic calcium levels, enabled by Cacnb2 [PMID 11980879]
   occurs in: photoreceptor ribbon synapse [PMID 11980879]

Gene products: Cacnb2